A human gene variant entry

## Variations
- mutations; OmimVar: 602142

## Networks
- Calcium signaling (nt06528)

## Diseases
- Nonsyndromic congenital nail disorder (H01307)

The variant described above: PLCD1 mutation
KEGG variant 5333v1, Homo sapiens
Type: Loss of function
Gene: PLCD1  phospholipase C delta 1

## References
- Shimohama S et al. Mutation in the pleckstrin homology domain of the human phospholipase C-delta 1 gene is associated with loss of function. Biochem Biophys Res Commun 245:722-8 (1998) PMID:9588182
